Pathway figure: Mechanism of action of SJB2-043 in A549 cells
Paper: SJB2-043, a USP1 Inhibitor, Suppresses A549 Cell Proliferation, Migration, and EMT via Modulation of PI3K/AKT/mTOR, MAPK, and Wnt Signaling Pathways. Lipeng Wu, et al. Curr Issues Mol Biol. 2025 Mar;47(3). PMC11941171, F11
Possible Homo sapiens genes, matched automatically to the figure's text: MTOR, USP1, CTNNB1

Caption: The mechanism of action of SJB2-043 in A549 cells. SJB2-043 influences cellular responses through multiple pathways (PI3K/AKT/mTOR, Wnt/β-catenin, MAPK pathways), including inhibiting proliferation, migration, as well as promoting apoptosis
